Reaction: 3-hydroxy tetradecanoate (n-C14:0) + KDO(2)-lipid (B) = alpha-Kdo-(2->4)-alpha-Kdo-(2->6)-lipid A (E. coli) + H2O
Not balanced or not checked.
Compounds:
- 3-hydroxy tetradecanoate (n-C14:0) (MNXM146921; biggM:3httdca)
- KDO(2)-lipid (B) (MNXM148292; biggM:lipb)
- alpha-Kdo-(2->4)-alpha-Kdo-(2->6)-lipid A (E. coli) (MNXM730505; chebi:58540), C110H196N2O39P2, charge -6, SMILES CCCCCCCCCCCCCC(=O)O[C@H](CCCCCCCCCCC)CC(=O)O[C@@H]1[C@@H](NC(=O)C[C@@H](CCCCCCCCCCC)OC(=O)CCCCCCCCCCC)[C@H](OC[C@H]2O[C@H](OP(=O)([O-])[O-])[C@H](NC(=O)C[C@H](O)CCCCCCCCCCC)[C@@H](OC(=O)C[C@H](O)CCCCCCCCCCC)[C@@H]2O)O[C@H](CO[C@]2(C(=O)[O-])C[C@@H](O[C@]3(C(=O)[O-])C[C@@H](O)[C@@H](O)[C@@H]([C@H](O)CO)O3)[C@@H](O)[C@@H]([C@H](O)CO)O2)[C@H]1OP(=O)([O-])[O-]
- H2O (WATER; mnx:WATER), H2O, charge 0, SMILES [H]O[H]

The same reaction in each source database:
- BiGG: H+ + 3-hydroxy tetradecanoate (n-C14:0) + KDO(2)-lipid (B) = H2O H2O + KDO(2)-lipid (A)

Names: Lipid A 3-O-deacetylase (n-C14:0) (extracellular membrane)

Source identifiers: BiGG LIPA3ODAex
MetaNetX MNXR101076
